Reaction: 26-hydroxycholesterol = solanidine
Not balanced or not checked.
Compounds:
- 26-hydroxycholesterol (MNXM1363871; chebi:17703), C27H46O2, charge 0, SMILES CC(CO)CCC[C@@H](C)[C@H]1CC[C@H]2[C@@H]3CC=C4C[C@@H](O)CC[C@]4(C)[C@H]3CC[C@]12C
- solanidine (MNXM7774; chebi:166996), C27H44NO, charge 1, SMILES C[C@H]1CC[C@@H]2[C@@H](C)[C@H]3[C@H](C[C@H]4[C@@H]5CC=C6C[C@@H](O)CC[C@]6(C)[C@H]5CC[C@]34C)[NH+]2C1

The same reaction in each source database:
- ModelSEED: 26-Hydroxycholesterol = Solanidine

Names: R08508

Source identifiers: ModelSEED rxn12151
MetaNetX MNXR196146
